Molecular mechanism of SLAMF1-induced autophagy in CLL cells
Linking SLAMF1 to autophagy and sensitivity to therapy in chronic lymphocytic leukemia. Cinzia Bologna, et al. Mol Cell Oncol. 2018;5(3):e1143077. PMC6149729, F1

Molecular mechanism of SLAMF1-induced autophagy in CLL cells. Upon activation (1), SLAMF1 initiates a signaling pathway that increases NOX2-mediated reactive oxygen species (ROS) production (2), which is in turn responsible for JNK1/2 tyrosine phosphorylation (3). JNK1/2 then phosphorylates BCL2 at serine 70 (4), causing its dissociation from beclin 1 and leaving it free to assemble the autophagic complex including VPS34 and SLAMF1 itself. As a consequence, autophagosome formation is induced (7), leading to execution of autophagy.

Automatic matches of the figure's words to Homo sapiens gene names (unchecked): SLAMF1, CYBB, PIK3C3, BECN1, MAP1LC3B, MAPK8, MAPK9, BCL2
